KCNA2: innate immunity interactions
Curated in InnateDB. Organism: Homo sapiens.

KCNA2 physically associates with CTTN (physical association). coimmunoprecipitation, epithelial cell, embryonic kidney cell line, PMID 12151401